Pathway figure: Intestinal stem cell within gut homeostasis: Focusing on its interplay with gut microbiota and the regulating pathways
Paper: The role of intestinal stem cell within gut homeostasis: Focusing on its interplay with gut microbiota and the regulating pathways. Haoming Luo, et al. Int J Biol Sci. 2022;18(13):5185-5206. PMC9379405, F6
Text mining of the figure suggests these Homo sapiens genes: WLS, LRP6, LRP5, LGR5, LGR6, GSK3B, RAC1, BCL9, APC, CTNNB1, CYLD, RNF43, ZNRF3, NLK, TAB1, TAB2, MYC, CCND1, PPARD, MTOR, JUN

Caption: The canonical Wnt/β-catenin signaling pathway in ISC regulation. A ligand for the canonical Wnt/β-catenin attaches to Frizzled receptors then assembles a complex on the surface of the cell together with LRP5/6. The binding of R-spondin to LGR5/6 inhibits the frizzled receptor's activity by ubiquitinating ZNRF3 and RNF43. When the Wnt receptor complex is activated, GSK-3β is dissociated from APC/Axin/GSK-3β. Dvl is activated by sequential phosphorylation, polymerization and polyubiquitination in response to PAR-1 and is inhibited by CYLD and NaKed. Stable β-catenin enters the nucleus through Rac1, contacts LEF/TCF, displaces co-repressors, then recruits co-activators in Wnt target genes. On the other hand, TGF-β/BMP regulates NLK into the nucleus through TAK1 to inhibit β-catenin expression. Without Wnt signaling, β-catenin acts as a transduction co-regulatory molecule and an intercellular adhesion junction protein, which is phosphorylated by CK1α and the APC/Axin/GSK-3β complex, resulting in ubiquitination and degradation by the proteasome via the β-TrCP/Skp pathway. In addition, β-catenin works in concert with several different transcription factors to control specific targets.
